Category: Olfactory receptors, family 1
Organism: Homo sapiens
Source: HGNC, mainclass

Members (31):
1. OR1A1, OR1A2, OR1B1, OR1C1, OR1D2, OR1D4, OR1D5, OR1E1, OR1E2, OR1E3, OR1F1, OR1F12P, OR1F2P, OR1G1, OR1I1, OR1J1, OR1J2, OR1J4, OR1K1, OR1L1, OR1L3, OR1L4, OR1L6, OR1L8, OR1M1, OR1N1, OR1N2, OR1P1, OR1Q1, OR1S1, OR1S2